Relations of Homo sapiens 1,5-diazabicyclo[4.3.0]nonane in HumanCyc, through Pathway Commons
The pairs below are inferred automatically from reactions and complexes. Any citations are for those, not for the pair itself.

1,5-diazabicyclo[4.3.0]nonane is produced from 1-(3-aminopropyl)pyrrolinium.